Phenylalanine metabolism in Escherichia coli DH1
Subsystem of iECDH1ME8569_1439, a genome-scale metabolic model of Escherichia coli DH1. It holds 1 reaction and 5 genes.
The model file names no subsystems; reactions are grouped by the subsystem or pathway that their identifiers have in BiGG, VMH, KEGG or MetaCyc, so a group may be only a fragment of its pathway.

- Hydrogen + O2 + Phenylacetyl-CoA → 1,2-Dihydroxy-1,2-dihydrophenylacetyl-CoA in the cytosol. Phenylacetyl-CoA oxygenase/reductase, encoded by EcDH1_2255 and EcDH1_2253 and EcDH1_2256 and EcDH1_2254 and paaA.

Genes: EcDH1_2255, EcDH1_2253, EcDH1_2256, EcDH1_2254, paaA